SEED subsystem: rRNA modification Bacteria

Functional roles, each with the reactions it catalyses.

Ribosomal large subunit pseudouridine synthase A (EC 4.2.1.70)
  Uracil + ribose-5-phosphate <=> H2O + Pseudouridine 5'-phosphate (rxn00776)
Ribosomal large subunit pseudouridine synthase B (EC 4.2.1.70)
  Uracil + ribose-5-phosphate <=> H2O + Pseudouridine 5'-phosphate (rxn00776)
Ribosomal large subunit pseudouridine synthase C (EC 4.2.1.70)
  Uracil + ribose-5-phosphate <=> H2O + Pseudouridine 5'-phosphate (rxn00776)
Ribosomal large subunit pseudouridine synthase D (EC 4.2.1.70)
  Uracil + ribose-5-phosphate <=> H2O + Pseudouridine 5'-phosphate (rxn00776)
Ribosomal large subunit pseudouridine synthase E (EC 5.4.99.-)
  Uracil + ribose-5-phosphate <=> H2O + Pseudouridine 5'-phosphate (rxn00776)
Ribosomal small subunit pseudouridine synthase A (EC 4.2.1.70)
  Uracil + ribose-5-phosphate <=> H2O + Pseudouridine 5'-phosphate (rxn00776)

Class: RNA Metabolism > RNA processing and modification